Relations of Homo sapiens TMEM65 in Comparative Toxicogenomics Database, through Pathway Commons
Pathway Commons computed the links between genes from records about chemicals. Many just mean that two genes share a chemical or a treatment in the cited papers.

TMEM65 has its state changed by AQP7 [PMID 11972053, 32406909]; AQP9 [PMID 11972053, 19341753, 32406909]; AS3MT [PMID 28537708, 32406909]; CTSL [PMID 23968587, 32406909]; GSTO1 [PMID 16930657, 32406909]; PNP [PMID 12928150, 19248796, 32406909]; SLCO1B1 [PMID 16479312, 32406909].
TMEM65 is affected by Enterolactone [PMID 19167446]; aristolochic acid A [PMID 33212167]; arsenite(3-) [PMID 32406909]; azoxystrobin [PMID 33512557]; benzo[a]pyrene diol epoxide I [PMID 19150397]; carbamazepine [PMID 25979313]; cobalt dichloride [PMID 19320972]; coumestrol [PMID 19167446]; cyclosporin A [PMID 25562108]; deguelin [PMID 33512557]; doxorubicin [PMID 29385562]; ethyl methanesulfonate [PMID 23649840]; formaldehyde [PMID 23649840]; glycidyl methacrylate [PMID 36641056]; hydrogen peroxide [PMID 18951874]; malathion [PMID 37047231]; methyl methanesulfonate [PMID 23649840]; paracetamol [PMID 22230336, 33387578]; pyrimidifen [PMID 33512557]; quercetin [PMID 21632981]; rotenone [PMID 33512557]; sodium arsenite [PMID 28595984]; valproic acid [PMID 23179753, 25979313, 27188386, 29154799].
TMEM65 is in a complex with G3BP1.